Organism: Epichloe inebrians E818
Core enzymes: PT (DMATS)

Genes, in cluster order
- cloA (AFO67561.1; 506 aa, -): cytochrome P450 monooxygenase CloA
- easC (AFO67562.1; 475 aa, -): catalase EasC
- easD (AFO67563.1; 261 aa, -): short-chain dehydrogenase/reductase EasD
- easE (AFO67564.1; 600 aa, +): FAD-linked oxidoreductase EasE
- easF (AFO67565.1; 343 aa, +): methyltransferase EasF
- easG (AFO67566.1; 289 aa, -): short-chain dehydrogenase/reductase EasG
- dmaW (AFO67567.1; 449 aa, +): DMATS-type prenyltransferase DmaW
- easO (AFO67568.1; 519 aa, +): FAD-dependent monooxygenase EasO

References: PMID 25911697, doi:10.3852/15-019

The cluster makes ergot alkaloid (FunBGCs FBGC00077).